Organism: Homo sapiens

Subunits:
Cullin-1 (CUL1, UniProt Q13616). Core component of multiple cullin-RING-based SCF (SKP1-CUL1-F-box protein) E3 ubiquitin-protein ligase complexes, which mediate the ubiquitination of proteins involved in cell cycle progression, signal transduction and transcription. In the SCF complex, serves as a rigid scaffold that organizes the SKP1-F-box protein and RBX1 subunits. May contribute to catalysis through positioning of the substrate and the ubiquitin-conjugating enzyme. The E3 ubiquitin-protein ligase activity of the complex is dependent on the neddylation of the cullin subunit and exchange of the substrate recognition component is mediated by TIP120A/CAND1. The functional specificity of the SCF complex depends on the F-box protein as substrate recognition component. SCF(BTRC) and SCF(FBXW11) direct ubiquitination of CTNNB1 and participate in Wnt signaling. SCF(FBXW11) directs ubiquitination of phosphorylated NFKBIA. SCF(BTRC) directs ubiquitination of NFKBIB, NFKBIE, ATF4, SMAD3, SMAD4, CDC25A, FBXO5 and probably NFKB2. SCF(SKP2) directs ubiquitination of phosphorylated CDKN1B/p27kip and is involved in regulation of G1/S transition. SCF(SKP2) directs ubiquitination of ORC1, CDT1, RBL2, ELF4, CDKN1A, RAG2, FOXO1A, and probably MYC and TAL1. SCF(FBXW7) directs ubiquitination of cyclin E, NOTCH1 released notch intracellular domain (NICD), and probably PSEN1. SCF(FBXW2) directs ubiquitination of GCM1. SCF(FBXO32) directs ubiquitination of MYOD1. SCF(FBXO7) directs ubiquitination of BIRC2 and DLGAP5. SCF(FBXO33) directs ubiquitination of YBX1. SCF(FBXO1) directs ubiquitination of BCL6 and DTL but does not seem to direct ubiquitination of TP53. SCF(BTRC) mediates the ubiquitination of NFKBIA at 'Lys-21' and 'Lys-22'; the degradation frees the associated NFKB1-RELA dimer to translocate into the nucleus and to activate transcription. SCF(CCNF) directs ubiquitination of CCP110. SCF(FBXL3) and SCF(FBXL21) direct ubiquitination of CRY1 and CRY2. SCF(FBXO9) direct ubiquitination of TTI1 and TELO2. SCF(FBXO10) directs ubiquitination of BCL2.
F-box/WD repeat-containing protein 2 (FBXW2, UniProt Q9UKT8). Substrate-recognition component of the SCF (SKP1-CUL1-F-box protein)-type E3 ubiquitin ligase complex.
S-phase kinase-associated protein 1 (SKP1, UniProt P63208). Essential component of the SCF (SKP1-CUL1-F-box protein) ubiquitin ligase complex, which mediates the ubiquitination of proteins involved in cell cycle progression, signal transduction and transcription. In the SCF complex, serves as an adapter that links the F-box protein to CUL1. The functional specificity of the SCF complex depends on the F-box protein as substrate recognition component. SCF(BTRC) and SCF(FBXW11) direct ubiquitination of CTNNB1 and participate in Wnt signaling. SCF(FBXW11) directs ubiquitination of phosphorylated NFKBIA. SCF(BTRC) directs ubiquitination of NFKBIB, NFKBIE, ATF4, SMAD3, SMAD4, CDC25A, FBXO5 and probably NFKB2. SCF(SKP2) directs ubiquitination of phosphorylated CDKN1B/p27kip and is involved in regulation of G1/S transition. SCF(SKP2) directs ubiquitination of ORC1, CDT1, RBL2, ELF4, CDKN1A, RAG2, FOXO1A, and probably MYC and TAL1. SCF(FBXW7) directs ubiquitination of cyclin E, NOTCH1 released notch intracellular domain (NICD), and probably PSEN1. SCF(FBXW2) directs ubiquitination of GCM1. SCF(FBXO32) directs ubiquitination of MYOD1. SCF(FBXO7) directs ubiquitination of BIRC2 and DLGAP5. SCF(FBXO33) directs ubiquitination of YBX1. SCF(FBXO11) directs ubiquitination of BCL6 and DTL but does not seem to direct ubiquitination of TP53. SCF(BTRC) mediates the ubiquitination of NFKBIA at 'Lys-21' and 'Lys-22'; the degradation frees the associated NFKB1-RELA dimer to translocate into the nucleus and to activate transcription. SCF(CCNF) directs ubiquitination of CCP110. SCF(FBXL3) and SCF(FBXL21) direct ubiquitination of CRY1 and CRY2. SCF(FBXO9) direct ubiquitination of TTI1 and TELO2. SCF(FBXO10) direct ubiquitination of BCL2.

Enzyme or complex: Ubiquitin E3 ligase (SKP1A, FBXW2, CUL1)